Kinetic measurements of one enzymatic reaction
Armoracia rusticana: peroxidase (EC 1.11.1.7). Source: Differential substrate behaviour of phenol and aniline derivatives during oxidation by horseradish peroxidase: kinetic evidence for a two-step mechanism (PMID 15158733).
  - forward direction; rate law Ping Pong Uni-Uni Bi-Bi; pH 7; Km(4-Isopropylphenol) 0.00191 ± 0.00022 M, Km(H2O2) 8.412e-05 ± 9.64e-06 M, concentration(unknown compound) 4e-10 to 1e-09 M, rate const. 7.5e+05 ± 6e+04 M^-1 s^-1, kcat 1430 ± 114 s^-1, rate const. 4190 ± 1030 s^-1

Reaction: H2O2 + 2 4-Isopropylphenol <-> 2 H2O + 2 4-Isopropylphenoxy radical (SABIO-RK)